A compound

Properties:
  Formula: C26H28O12
  Exact mass: 532.1581
  Mol weight: 532.49

Classification:
  Glycosides > O-glycosides > Flavonoid glycosides > Flavones and flavonols

The compound described above: Flavonol 3-O-D-xylosylglucoside
KEGG compound C04068

Comment:
  Generic compound in reaction hierarchy

Cross-references:
  PubChem: 6763
  ChEBI: 27687
  NIKKAJI: J2.746.058E
